SynGO synapse annotation of Htr1d
Organism: Rattus norvegicus
Type: Gene Ontology causal activity model
Rationale: Figure 6: HTR1D colocalises with substance P in 5-HT1D-IR neurons. Figure 7: Immunoelectron microscopy displays localisation of HTR1D on DCVs in the synapse of the lumbar dorsal horn. Note: Controls for secondary antibody specificity was checked by immunostaining tissue without the primary antisera or adding the appropriate antigen peptide. The specificity for the primary antibody wasn't checked.. Experimental description: Sprague Dawley rats were used

Annotated activities:
1. activity of Htr1d [PMID 14645495]
   occurs in: neuronal dense core vesicle (part of peripheral nervous system) [PMID 14645495]

Gene products: Htr1d